Complex interplay between CCT and actin and tubulin
The role of the molecular chaperone CCT in protein folding and mediation of cytoskeleton-associated processes: implications for cancer cell biology. Josefine Vallin, et al. Cell Stress Chaperones. 2019 Jan;24(1):17-27. PMC6363620, F3

The complex interplay between CCT and actin and tubulin. Cartoon of a eukaryotic cell depicting the interactions between CCT and the actin- and tubulin-based cytoskeletal systems. Tubulin and actin folding. The CCT oligomer folds newly synthesized tubulin and actin (Sternlicht et al. ). Regulation of actin transcription. The CCTε subunit when monomeric can act as a component of the SRF pathway by interacting with the co-transcriptional activator MRTF-A (M) and thus has the potential to connect the folding capacity of the cell for actin to the transcription of actin (Elliott et al. ). MRTF-A is shown in the nucleus binding together with SRF to DNA sequences containing a CARG motif to initiate the transcription of the SRF genes that include actin and several actin-binding proteins (Sun et al. ; Vartiainen et al. ). Association with actin filaments. CCTε can associate with actin filament bundles and its levels as a monomer are linked to cell shape (Brackley and Grantham ). The CCT oligomer can affect the initial rate of actin polymerization but not the final levels of actin filaments in vitro (Grantham et al. ). The actin filament severing and capping protein gelsolin, in its Ca2+-bound conformation, binds to the CCT oligomer (Svanstrom and Grantham ) but is not a folding substrate of CCT (Brackley and Grantham ). Association with microtubules. Some CCT subunits behave as microtubule-associated proteins in vitro (Roobol et al. ). CCTδ monomer interacts with p150Glued (a component of the dynactin complex linking the dynein motor to microtubules) in close proximity to the plasma membrane (Echbarthi et al. )

Text mining of the figure suggests these Homo sapiens genes: DYNAP, NHS, SRF
